polydatin
Mus musculus, Comparative Toxicogenomics Database, MeSH C058229

Polydatin results in decreased activity of protein:
- Ptgs1, Ptgs2 (PMID 11962253)

Polydatin results in increased expression of protein:
- Sod2 (PMID 24361291)

Interactions in context:
- polydatin inhibits the reaction [potassium oxonate results in increased expression of ABCG2 protein] (PMID 22865646)
- cyclopamine inhibits the reaction [polydatin promotes the reaction [[Oxygen deficiency co-treated with Glucose deficiency] results in increased expression of BCL2 mRNA]] (PMID 27481074)
- polydatin promotes the reaction [[Oxygen deficiency co-treated with Glucose deficiency] results in increased expression of BCL2 mRNA] (PMID 27481074)
- cyclopamine inhibits the reaction [polydatin inhibits the reaction [[Oxygen deficiency co-treated with Glucose deficiency] results in decreased activity of CAT protein]] (PMID 27481074)
- polydatin inhibits the reaction [[Oxygen deficiency co-treated with Glucose deficiency] results in decreased activity of CAT protein] (PMID 27481074)
- cyclopamine inhibits the reaction [polydatin promotes the reaction [[Oxygen deficiency co-treated with Glucose deficiency] results in increased expression of CCND1 mRNA]] (PMID 27481074)
- polydatin promotes the reaction [[Oxygen deficiency co-treated with Glucose deficiency] results in increased expression of CCND1 mRNA] (PMID 27481074)
- cyclopamine inhibits the reaction [polydatin promotes the reaction [[Oxygen deficiency co-treated with Glucose deficiency] results in increased expression of CCND2 mRNA]] (PMID 27481074)
- polydatin promotes the reaction [[Oxygen deficiency co-treated with Glucose deficiency] results in increased expression of CCND2 mRNA] (PMID 27481074)
- ESR2 gene mutant form inhibits the reaction [polydatin results in increased expression of SOD2 protein] (PMID 24361291)
- cyclopamine inhibits the reaction [polydatin promotes the reaction [[Oxygen deficiency co-treated with Glucose deficiency] results in increased expression of GLI1 mRNA]] (PMID 27481074)
- cyclopamine inhibits the reaction [polydatin promotes the reaction [[Oxygen deficiency co-treated with Glucose deficiency] results in increased localization of GLI1 protein]] (PMID 27481074)
- polydatin promotes the reaction [[Oxygen deficiency co-treated with Glucose deficiency] results in increased expression of GLI1 mRNA] (PMID 27481074)
- polydatin promotes the reaction [[Oxygen deficiency co-treated with Glucose deficiency] results in increased localization of GLI1 protein] (PMID 27481074)
- polydatin inhibits the reaction [TSHR protein results in increased expression of KEAP1 protein] (PMID 31705858)
- polydatin inhibits the reaction [TSHR protein results in decreased expression of NFE2L2 protein] (PMID 31705858)
- polydatin inhibits the reaction [TSHR protein results in decreased expression of NQO1 protein] (PMID 31705858)
- ORAI1 protein affects the susceptibility to polydatin (PMID 22959927)
- polydatin promotes the reaction [[Oxygen deficiency co-treated with Glucose deficiency] results in increased expression of and results in increased secretion of SHH protein] (PMID 27481074)
- polydatin inhibits the reaction [potassium oxonate results in decreased expression of SLC22A1 protein] (PMID 22865646)
- polydatin inhibits the reaction [potassium oxonate results in increased expression of SLC22A12 protein] (PMID 22865646)
- polydatin inhibits the reaction [potassium oxonate results in decreased expression of SLC22A4 protein] (PMID 22865646)
- polydatin inhibits the reaction [potassium oxonate results in decreased expression of SLC22A5 protein] (PMID 22865646)
- polydatin inhibits the reaction [potassium oxonate results in decreased expression of SLC22A6 protein] (PMID 22865646)
- polydatin inhibits the reaction [potassium oxonate results in increased expression of SLC2A9 protein] (PMID 22865646)
- Fulvestrant inhibits the reaction [polydatin results in increased expression of SOD2 protein] (PMID 24361291)
- polydatin inhibits the reaction [potassium oxonate results in increased expression of and results in decreased secretion of UMOD protein] (PMID 22865646)

Effects on cell and tissue processes:
- polydatin inhibits the reaction [TSHR protein results in increased adipose tissue development], in Eye, Orbit, Adipose Tissue (PMID 31705858)
- cyclopamine inhibits the reaction [polydatin inhibits the reaction [[Oxygen deficiency co-treated with Glucose deficiency] results in increased apoptotic process]], in Kidney Tubules, Epithelial Cells, Cells, Cultured (PMID 27481074)
- polydatin inhibits the reaction [[Oxygen deficiency co-treated with Glucose deficiency] results in increased apoptotic process], in Kidney Tubules, Epithelial Cells, Cells, Cultured (PMID 27481074)
- SHH protein affects the reaction [polydatin inhibits the reaction [[Oxygen deficiency co-treated with Glucose deficiency] results in increased apoptotic process]], in Kidney Tubules, Epithelial Cells, Cells, Cultured (PMID 27481074)
- ESR2 gene mutant form inhibits the reaction [polydatin inhibits the reaction [Hydrogen Peroxide results in increased cell death]], in Myoblasts, Cell Line (PMID 24361291)
- Fulvestrant inhibits the reaction [polydatin inhibits the reaction [Hydrogen Peroxide results in increased cell death]], in Myoblasts, Cell Line (PMID 24361291)
- polydatin inhibits the reaction [Hydrogen Peroxide results in increased cell death], in Myoblasts, Cell Line (PMID 24361291)
- SOD2 mutant form inhibits the reaction [polydatin inhibits the reaction [Hydrogen Peroxide results in increased cell death]], in Myoblasts, Cell Line (PMID 24361291)
- ESR2 gene mutant form inhibits the reaction [polydatin results in decreased cell population proliferation], in Myoblasts, Cell Line (PMID 24361291)
- Fulvestrant inhibits the reaction [polydatin results in decreased cell population proliferation], in Myoblasts, Cell Line (PMID 24361291)
- polydatin results in decreased cell population proliferation, in Myoblasts, Cell Line (PMID 24361291)
- polydatin results in decreased cell population proliferation, in Embryonic Structures, Fibroblasts, Cell Line (PMID 24361291)
- SOD2 gene mutant form inhibits the reaction [polydatin results in decreased cell population proliferation], in Embryonic Structures, Fibroblasts, Cell Line (PMID 24361291)
- SOD2 mutant form inhibits the reaction [polydatin results in decreased cell population proliferation], in Myoblasts, Cell Line (PMID 24361291)
- polydatin inhibits the reaction [potassium oxonate results in decreased creatinine metabolic process], in Serum (PMID 22865646)
- cyclopamine inhibits the reaction [polydatin inhibits the reaction [[Oxygen deficiency co-treated with Glucose deficiency] results in decreased glutathione biosynthetic process]], in Kidney Tubules, Epithelial Cells, Cells, Cultured (PMID 27481074)
- polydatin inhibits the reaction [[Oxygen deficiency co-treated with Glucose deficiency] results in decreased glutathione biosynthetic process], in Kidney Tubules, Epithelial Cells, Cells, Cultured (PMID 27481074)
- cyclopamine inhibits the reaction [polydatin inhibits the reaction [[Oxygen deficiency co-treated with Glucose deficiency] results in decreased glutathione peroxidase activity]], in Kidney Tubules, Epithelial Cells, Cells, Cultured (PMID 27481074)
- polydatin inhibits the reaction [[Oxygen deficiency co-treated with Glucose deficiency] results in decreased glutathione peroxidase activity], in Kidney Tubules, Epithelial Cells, Cells, Cultured (PMID 27481074)
- cyclopamine inhibits the reaction [polydatin inhibits the reaction [[Oxygen deficiency co-treated with Glucose deficiency] results in decreased glutathione transferase activity]], in Kidney Tubules, Epithelial Cells, Cells, Cultured (PMID 27481074)
- cyclopamine inhibits the reaction [polydatin inhibits the reaction [[Oxygen deficiency co-treated with Glucose deficiency] results in increased lipid catabolic process]], in Kidney Tubules, Epithelial Cells, Cells, Cultured (PMID 27481074)
- polydatin inhibits the reaction [[Oxygen deficiency co-treated with Glucose deficiency] results in increased lipid catabolic process], in Kidney Tubules, Epithelial Cells, Cells, Cultured (PMID 27481074)
- polydatin inhibits the reaction [TSHR protein results in increased lipid droplet formation], in Eye, Orbit, Adipose Tissue (PMID 31705858)
- polydatin inhibits the reaction [TSHR protein results in increased reactive oxygen species biosynthetic process], in Eye, Orbit, Adipose Tissue (PMID 31705858)
- cyclopamine inhibits the reaction [polydatin inhibits the reaction [[Oxygen deficiency co-treated with Glucose deficiency] results in decreased superoxide dismutase activity]], in Kidney Tubules, Epithelial Cells, Cells, Cultured (PMID 27481074)
- polydatin inhibits the reaction [[Oxygen deficiency co-treated with Glucose deficiency] results in decreased superoxide dismutase activity], in Kidney Tubules, Epithelial Cells, Cells, Cultured (PMID 27481074)
- polydatin inhibits the reaction [potassium oxonate results in decreased urate catabolic process], in Serum (PMID 22865646)
- polydatin inhibits the reaction [potassium oxonate results in decreased urate metabolic process], in Serum (PMID 22865646)
